Clinical Utility and Analytical Challenges in Measurement of Cerebrospinal Fluid AmyloidB1–42 and τ Proteins as Alzheimer Disease Biomarkers
Clinical Utility and Analytical Challenges in Measurement of Cerebrospinal Fluid Amyloid-β1–42 and τ Proteins as Alzheimer Disease Biomarkers. Ju-Hee Kang, et al. Clin Chem. ;59(6):903-916. PMC4159709, F1

(A), Full-length APP, a transmembranous protein, can be cleaved by α-,β-, or γ-secretases (sec.) (indicated by small arrows in the left upper panel), which recognize specific sites of Aβ peptide, into nonamyloidogenic or amyloidogenic Aβ peptide fragments, soluble APPs, and intracellular peptide fragments (α- and β-sec.–generated carboxy-terminal fragments or α- and β-CTFs and the γ-secretase–generated APP intracellular domain). β-sec. cleaves at position 1 in the Aβ sequence, whereas α-sec. and γ-sec. have multiple probable cleavage sites around amino acids at position 13–16 or 17–20 and 33–42 of Aβ, respectively. α-sec. cleaves full-length APP (pathway 1) to generate soluble APPα and CTFα. APP is cleaved by β-sec. followed by α-sec. to generate nonamyloidogenic small fragments of Aβ sized from 13 to 16 (Aβ1–13–Aβ1–16), the soluble form of APPβ (sAPPβ), and CTFα (pathway 2). If full-length APP is cleaved by β-sec. and γ-sec. [an enzyme complex consisting of presenilin, nicastrin, PEN2 (presenilin enhancer 2), and APH1 (anterior pharynx defective 1)], amyloidogenic Aβ1–42 and other types of carboxy-terminal truncated Aβ fragments (Aβ1–17, 1–18, 1–19, 1–20, Aβ1–33, 1–34, 1–37, 1–38, 1–39, 1–40), sAPPβ, and APP intracellular domain are generated (pathway 3). The sticky Aβ1–42 is prone to aggregate into various types of toxic oligomer with a buried carboxy-terminus and is a pathologic substrate of amyloid plaque formation with other truncated Aβ peptides, including Aβ1–40. (B), When τ proteins, which normally bind to and stabilize microtubules, are hyperphosphorylated by several serine/threonine kinases [e.g., Cdk5 (cyclin-dependent kinase 5), GSK3 (glycogen synthase kinase 3), and MARK (microtubule-affinity-regulating kinase)], the hyperphosphorylated τ proteins no longer bind microtubules and self-aggregate to form PHFs. Depletion of τ from microtubules results in their instability, thereby leading to impaired axonal transport and synaptic dysfunction. The progressive accumulation of PHFs leads to their aggregation into intracellular NFTs and neuropil threads.
